Rotenone (part 8 of 8)
Rattus norvegicus, Comparative Toxicogenomics Database, MeSH D012402

- Rotenone affects positive regulation of reactive oxygen species biosynthetic process, in Microglia, Cells, Cultured (PMID 23593274)
- Rotenone inhibits the reaction [Antimycin A results in increased positive regulation of reactive oxygen species biosynthetic process], in Kidney, Epithelial Cells, Cell Line (PMID 32522578)
- Rotenone results in increased positive regulation of reactive oxygen species biosynthetic process, in Mitochondria, Liver (PMID 24295472)
- Rotenone results in increased positive regulation of reactive oxygen species biosynthetic process, in Dopaminergic Neurons, Cell Line (PMID 30472438)
- Rotenone results in increased positive regulation of reactive oxygen species biosynthetic process, in PC12 Cells (PMID 25247703, 28774849, 31251943)
- Rotenone results in increased positive regulation of reactive oxygen species biosynthetic process, in Embryo, Mammalian, Mesencephalon, Neurons, Cells, Cultured (PMID 27108097)
- Rotenone results in increased positive regulation of reactive oxygen species biosynthetic process, in Neurons, Cell Line, Transformed (PMID 28774849)
- Rotenone results in increased positive regulation of reactive oxygen species biosynthetic process, in Mesencephalon, Dopaminergic Neurons, Cells, Cultured (PMID 31022188)
- Rotenone results in increased positive regulation of reactive oxygen species biosynthetic process, in Mitochondria (PMID 35728354)
- ziprasidone inhibits the reaction [Rotenone results in increased positive regulation of reactive oxygen species biosynthetic process], in PC12 Cells (PMID 32937854)
- Rotenone results in increased positive regulation of response to drug, in Nervous System (PMID 28918840)
- [Rotenone results in increased positive regulation of response to drug] which results in increased susceptibility to Apomorphine, in Nervous System (PMID 28918840)
- Edaravone inhibits the reaction [Rotenone results in decreased positive regulation of superoxide dismutase activity], in Pars Compacta (PMID 27108097)
- PQQ Cofactor inhibits the reaction [Rotenone results in decreased positive regulation of superoxide dismutase activity], in Mesencephalon (PMID 26276080)
- PQQ Cofactor inhibits the reaction [Rotenone results in decreased positive regulation of superoxide dismutase activity], in Liver (PMID 25843018)
- PQQ Cofactor inhibits the reaction [Rotenone results in decreased positive regulation of superoxide dismutase activity], in Pars Compacta (PMID 27108097)
- Rotenone results in decreased positive regulation of superoxide dismutase activity, in Mesencephalon (PMID 26276080)
- Rotenone results in decreased positive regulation of superoxide dismutase activity, in Liver (PMID 25843018)
- Rotenone results in decreased positive regulation of superoxide dismutase activity, in Pars Compacta (PMID 27108097)
- Rotenone results in decreased positive regulation of synaptic transmission, dopaminergic, in Corpus Striatum, Dopaminergic Neurons, Presynaptic Terminals (PMID 26075822)
- SNCA protein promotes the reaction [Rotenone results in decreased positive regulation of synaptic transmission, dopaminergic], in Corpus Striatum, Dopaminergic Neurons, Presynaptic Terminals (PMID 26075822)
- Rotenone inhibits the reaction [Triiodothyronine results in increased positive regulation of thyroid hormone mediated signaling pathway], in Pituitary Gland, Cell Line (PMID 30818834)
- Ellagic Acid inhibits the reaction [Rotenone results in increased positive regulation of ubiquitin-dependent protein catabolic process], in PC12 Cells (PMID 25247703)
- Rotenone results in increased positive regulation of ubiquitin-dependent protein catabolic process, in PC12 Cells (PMID 25247703)
- Rotenone inhibits the reaction [calyculin A results in increased positive regulation of vasoconstriction], in Tail, Arteries (PMID 11964372)
- Rotenone inhibits the reaction [cirazoline results in increased positive regulation of vasoconstriction], in Tail, Arteries (PMID 11964372)
- Rotenone inhibits the reaction [Potassium results in increased positive regulation of vasoconstriction], in Tail, Arteries (PMID 11964372)
- Rotenone results in decreased primitive erythrocyte differentiation, in Bone Marrow (PMID 28374803)
- Rotenone results in increased proteasome core complex assembly, in Retina (PMID 31969611)
- 3-(2,4-dichloro-5-methoxyphenyl)-2-sulfanyl-4(3H)-quinazolinone inhibits the reaction [[Rotenone affects protein import into nucleus] which results in increased transport of RELA protein], in Olfactory Bulb, Cell Nucleus (PMID 32088201)
- Rotenone affects protein import into nucleus, in Olfactory Bulb, Cell Nucleus (PMID 32088201)
- [Rotenone affects protein import into nucleus] which results in increased transport of RELA protein, in Olfactory Bulb, Cell Nucleus (PMID 32088201)
- Chloroquine inhibits the reaction [Venlafaxine Hydrochloride inhibits the reaction [[Rotenone results in decreased protein lipidation] which results in decreased lipidation of MAP1LC3B protein]], in Neostriatum (PMID 35104487)
- [Rotenone results in decreased protein lipidation] which results in decreased lipidation of MAP1LC3B protein, in Neostriatum (PMID 35104487)
- Venlafaxine Hydrochloride inhibits the reaction [[Rotenone results in decreased protein lipidation] which results in decreased lipidation of MAP1LC3B protein], in Neostriatum (PMID 35104487)
- 7-methyl-5-(1-((3-(trifluoromethyl)phenyl)acetyl)-2,3-dihydro-1H-indol-5-yl)-7H-pyrrolo(2,3-d)pyrimidin-4-amine inhibits the reaction [Rotenone results in decreased protein lipidation involved in autophagosome assembly], in Myocytes, Cardiac, Cell Line, Transformed (PMID 33137417)
- ADIPOQ protein inhibits the reaction [Rotenone results in decreased protein lipidation involved in autophagosome assembly], in Myocytes, Cardiac, Cell Line, Transformed (PMID 33137417)
- dorsomorphin inhibits the reaction [ADIPOQ protein inhibits the reaction [Rotenone results in decreased protein lipidation involved in autophagosome assembly]], in Myocytes, Cardiac, Cell Line, Transformed (PMID 33137417)
- dorsomorphin promotes the reaction [Rotenone results in decreased protein lipidation involved in autophagosome assembly], in Myocytes, Cardiac, Cell Line, Transformed (PMID 33137417)
- Rotenone results in decreased protein lipidation involved in autophagosome assembly, in Myocytes, Cardiac, Cell Line, Transformed (PMID 33137417)
- Rotenone affects protein nitrosylation, in Substantia Nigra, Dopaminergic Neurons (PMID 29649621)
- [Rotenone affects protein nitrosylation] which results in increased abundance of 3-nitrotyrosine, in Substantia Nigra, Dopaminergic Neurons (PMID 29649621)
- 1-(1-acetyl-piperidine-4-yl)-3-adamantan-1-yl-urea inhibits the reaction [Rotenone results in increased protein oxidation], in Dopaminergic Neurons, Cell Line (PMID 30472438)
- Curcumin analog inhibits the reaction [Rotenone results in increased protein oxidation], in Dopaminergic Neurons, Cell Line (PMID 27535828)
- Curcumin inhibits the reaction [Rotenone results in increased protein oxidation], in Dopaminergic Neurons, Cell Line (PMID 27535828)
- Resveratrol inhibits the reaction [Rotenone results in increased protein oxidation], in Corpus Striatum (PMID 27016191)
- Rotenone results in increased protein oxidation, in Corpus Striatum (PMID 27016191, 35187747)
- Rotenone results in increased protein oxidation, in Dopaminergic Neurons, Cell Line (PMID 27535828, 30472438)
- Rotenone results in increased protein oxidation, in PC12 Cells (PMID 30951809)
- Rotenone results in increased protein oxidation, in Retina (PMID 32115830)
- Rotenone results in increased protein oxidation, in Retinal Ganglion Cells (PMID 31969611)
- Rotenone results in increased protein oxidation, in Retinal Horizontal Cells (PMID 31969611)
- taxifolin inhibits the reaction [Rotenone results in increased protein oxidation], in Corpus Striatum (PMID 35187747)
- troxerutin inhibits the reaction [Rotenone results in increased protein oxidation], in Retina (PMID 32115830)
- 3-(2,4-dichloro-5-methoxyphenyl)-2-sulfanyl-4(3H)-quinazolinone inhibits the reaction [[Rotenone affects protein targeting to mitochondrion] which results in increased transport of DNM1L protein], in Olfactory Bulb, Mitochondria (PMID 32088201)
- Rotenone affects protein targeting to mitochondrion, in Olfactory Bulb, Mitochondria (PMID 32088201)
- [Rotenone affects protein targeting to mitochondrion] which results in increased transport of DNM1L protein, in Olfactory Bulb, Mitochondria (PMID 32088201)
- Rotenone inhibits the reaction [Lactic Acid results in increased proton motive force-driven ATP synthesis], in Testis, Spermatids (PMID 7251582)
- Apigenin inhibits the reaction [Rotenone affects psychomotor behavior], in Muscles (PMID 28389404)
- asiaticoside inhibits the reaction [Rotenone results in decreased psychomotor behavior] (PMID 28238857)
- Rotenone affects psychomotor behavior, in Muscles (PMID 28389404)
- Rotenone results in decreased psychomotor behavior (PMID 28238857)
- Apigenin inhibits the reaction [Rotenone results in decreased P-type calcium transporter activity], in Corpus Striatum (PMID 28389404)
- Rotenone results in decreased P-type calcium transporter activity, in Corpus Striatum (PMID 28389404)
- Apigenin inhibits the reaction [Rotenone results in decreased P-type sodium:potassium-exchanging transporter activity], in Corpus Striatum (PMID 28389404)
- Rotenone results in decreased P-type sodium:potassium-exchanging transporter activity, in Corpus Striatum (PMID 28389404, 35187747)
- taxifolin inhibits the reaction [Rotenone results in decreased P-type sodium:potassium-exchanging transporter activity], in Corpus Striatum (PMID 35187747)
- empagliflozin inhibits the reaction [[Rotenone results in increased reactive gliosis] which results in increased abundance of AIF1 protein], in Pars Compacta (PMID 35654124)
- Rotenone results in increased reactive gliosis, in Pars Compacta (PMID 35654124)
- [Rotenone results in increased reactive gliosis] which results in increased abundance of AIF1 protein, in Pars Compacta (PMID 35654124)
- Bibenzyls inhibits the reaction [Rotenone results in increased reactive oxygen species biosynthetic process], in PC12 Cells (PMID 27180985, 28245986)
- Resveratrol inhibits the reaction [Rotenone results in increased reactive oxygen species biosynthetic process], in PC12 Cells (PMID 26770656)
- [Rotenone co-treated with Polylactic Acid-Polyglycolic Acid Copolymer] results in increased reactive oxygen species biosynthetic process, in Ranvier's Nodes (PMID 23816754)
- Rotenone results in increased reactive oxygen species biosynthetic process, in PC12 Cells (PMID 26770656, 27180985, 28245986)
- Rotenone results in increased reactive oxygen species biosynthetic process, in Myocytes, Cardiac, Cell Line, Mitochondria (PMID 28315715)
- Rotenone results in increased reactive oxygen species biosynthetic process, in Brain, Corpus Striatum (PMID 26446018)
- Rotenone results in increased reactive oxygen species biosynthetic process, in Brain, Mesencephalon (PMID 26446018)
- Rotenone results in increased reactive oxygen species biosynthetic process, in PC12 Cells, Intracellular Space (PMID 30951809)
- salubrinal inhibits the reaction [Rotenone results in increased reactive oxygen species biosynthetic process], in Brain, Corpus Striatum (PMID 26446018)
- salubrinal inhibits the reaction [Rotenone results in increased reactive oxygen species biosynthetic process], in Brain, Mesencephalon (PMID 26446018)
- EXOG protein inhibits the reaction [[Rotenone affects reactive oxygen species metabolic process] which results in increased abundance of Reactive Oxygen Species], in PC12 Cells, Intracellular Space (PMID 33515431)
- GAPDH mutant form inhibits the reaction [Rotenone results in increased reactive oxygen species metabolic process], in Myocardium, Cell Line (PMID 25725130)
- N-(1,3-benzodioxol-5-ylmethyl)-2,6-dichlorobenzamide inhibits the reaction [Rotenone results in increased reactive oxygen species metabolic process], in Substantia Nigra, Dopaminergic Neurons, Cells, Cultured (PMID 25263579)
- Rotenone affects reactive oxygen species metabolic process, in Retina (PMID 32115830)
- Rotenone affects reactive oxygen species metabolic process, in Insulin-Secreting Cells, Cell Line, Tumor, Mitochondria (PMID 35544339)
- Rotenone affects reactive oxygen species metabolic process, in PC12 Cells, Intracellular Space (PMID 33515431)
- [Rotenone affects reactive oxygen species metabolic process] which results in increased abundance of Reactive Oxygen Species, in Retina (PMID 32115830)
- [Rotenone affects reactive oxygen species metabolic process] which results in increased abundance of Reactive Oxygen Species, in PC12 Cells, Intracellular Space (PMID 33515431)
- [Rotenone affects reactive oxygen species metabolic process] which results in increased abundance of Superoxides, in Insulin-Secreting Cells, Cell Line, Tumor, Mitochondria (PMID 35544339)
- Rotenone inhibits the reaction [Sodium Selenite results in increased reactive oxygen species metabolic process], in Liver (PMID 24140496)
- Rotenone inhibits the reaction [Sodium Selenite results in increased reactive oxygen species metabolic process], in Hepatocytes, Cell Line (PMID 24140496)
- Rotenone results in increased reactive oxygen species metabolic process, in PC12 Cells (PMID 24002177)
- Rotenone results in increased reactive oxygen species metabolic process, in Substantia Nigra, Dopaminergic Neurons, Cells, Cultured (PMID 25263579)
- Rotenone results in increased reactive oxygen species metabolic process, in Heart, Cell Line (PMID 25725130)
- troxerutin inhibits the reaction [[Rotenone affects reactive oxygen species metabolic process] which results in increased abundance of Reactive Oxygen Species], in Retina (PMID 32115830)
- YWHAE mutant form promotes the reaction [Rotenone results in increased reactive oxygen species metabolic process], in PC12 Cells (PMID 24002177)
- Rotenone affects regulation of ATP metabolic process, in Corpus Striatum (PMID 25446674, 25502462)
- [Rotenone affects regulation of ATP metabolic process] which results in decreased abundance of Adenosine Triphosphate, in Corpus Striatum (PMID 25502462)
- saxagliptin inhibits the reaction [Rotenone affects regulation of ATP metabolic process], in Corpus Striatum (PMID 25446674)
- Ursodeoxycholic Acid inhibits the reaction [Rotenone affects regulation of ATP metabolic process], in Corpus Striatum (PMID 25502462)
- Ursodeoxycholic Acid inhibits the reaction [[Rotenone affects regulation of ATP metabolic process] which results in decreased abundance of Adenosine Triphosphate], in Corpus Striatum (PMID 25502462)
- Rotenone affects regulation of cellular metabolic process, in PC12 Cells, Mitochondria (PMID 28774849)
- Rotenone affects regulation of cellular metabolic process, in Neurons, Cell Line, Transformed, Mitochondria (PMID 28774849)
- Rotenone inhibits the reaction [cirazoline results in increased regulation of cytosolic calcium ion concentration], in Tail, Arteries (PMID 11964372)
- Rotenone affects regulation of dopamine metabolic process, in Corpus Striatum (PMID 25446674, 25502462)
- [Rotenone affects regulation of dopamine metabolic process] which results in decreased abundance of Dopamine, in Corpus Striatum (PMID 25446674, 25502462)
- saxagliptin inhibits the reaction [Rotenone affects regulation of dopamine metabolic process], in Corpus Striatum (PMID 25446674)
- saxagliptin inhibits the reaction [[Rotenone affects regulation of dopamine metabolic process] which results in decreased abundance of Dopamine], in Corpus Striatum (PMID 25446674)
- Ursodeoxycholic Acid inhibits the reaction [Rotenone affects regulation of dopamine metabolic process], in Corpus Striatum (PMID 25502462)
- Ursodeoxycholic Acid inhibits the reaction [[Rotenone affects regulation of dopamine metabolic process] which results in decreased abundance of Dopamine], in Corpus Striatum (PMID 25502462)
- Roflumilast inhibits the reaction [Rotenone results in increased regulation of lipid catabolic process], in Mesencephalon (PMID 37105514)
- Rotenone results in increased regulation of lipid catabolic process, in Mesencephalon (PMID 37105514)
- Rotenone results in decreased regulation of membrane potential, in Kidney, Mitochondria (PMID 28532211)
- Bibenzyls inhibits the reaction [Rotenone affects regulation of mitochondrial membrane potential], in PC12 Cells (PMID 27180985)
- EXOG protein inhibits the reaction [Rotenone affects regulation of mitochondrial membrane potential], in PC12 Cells, Mitochondria (PMID 33515431)
- GHRL protein inhibits the reaction [Rotenone affects regulation of mitochondrial membrane potential], in Retina, Ganglia, Cell Line (PMID 29174113)
- GHSR protein affects the reaction [GHRL protein inhibits the reaction [Rotenone affects regulation of mitochondrial membrane potential]], in Retina, Ganglia, Cell Line (PMID 29174113)
- ginsenoside Rg1 inhibits the reaction [Rotenone results in decreased regulation of mitochondrial membrane potential], in Substantia Nigra, Neurons, Cells, Cultured (PMID 17123556)
- N-(1,3-benzodioxol-5-ylmethyl)-2,6-dichlorobenzamide inhibits the reaction [Rotenone affects regulation of mitochondrial membrane potential], in Substantia Nigra, Dopaminergic Neurons, Cells, Cultured (PMID 25263579)
- Rotenone affects regulation of mitochondrial membrane potential, in Substantia Nigra, Dopaminergic Neurons, Cells, Cultured (PMID 25263579)
- Rotenone affects regulation of mitochondrial membrane potential, in PC12 Cells (PMID 27180985)
- Rotenone affects regulation of mitochondrial membrane potential, in Retina, Ganglia, Cell Line (PMID 29174113)
- Rotenone affects regulation of mitochondrial membrane potential, in Liver, Mitochondria (PMID 35253580)
- Rotenone affects regulation of mitochondrial membrane potential, in PC12 Cells, Mitochondria (PMID 33515431)
- [Rotenone co-treated with Particulate Matter] affects regulation of mitochondrial membrane potential, in PC12 Cells, Mitochondria (PMID 33823232)
- Rotenone results in decreased regulation of mitochondrial membrane potential, in Substantia Nigra, Neurons, Cells, Cultured (PMID 17123556)
- Sirolimus inhibits the reaction [[Rotenone co-treated with Particulate Matter] affects regulation of mitochondrial membrane potential], in PC12 Cells, Mitochondria (PMID 33823232)
- Roflumilast inhibits the reaction [Rotenone affects regulation of proteasome core complex assembly], in Mesencephalon (PMID 37105514)
- Rotenone affects regulation of proteasome core complex assembly, in Mesencephalon (PMID 37105514)
- Rotenone results in decreased regulation of response to oxidative stress, in Serum (PMID 28526446)
- [Rotenone results in decreased regulation of response to oxidative stress] which results in increased abundance of Oxidants, in Serum (PMID 28526446)
- thymoquinone inhibits the reaction [Rotenone results in decreased regulation of response to oxidative stress], in Serum (PMID 28526446)
- thymoquinone inhibits the reaction [[Rotenone results in decreased regulation of response to oxidative stress] which results in increased abundance of Oxidants], in Serum (PMID 28526446)
- Rotenone results in decreased respiratory electron transport chain, in Tissues (PMID 25237061)
- [Folic Acid co-treated with Vitamin B 12] inhibits the reaction [Rotenone results in decreased response to environmental enrichment], in Pars Compacta (PMID 36553663)
- Rotenone results in decreased response to environmental enrichment, in Pars Compacta (PMID 36553663)
- Rotenone results in decreased response to light stimulus, in Retina (PMID 31969611)
- Rotenone results in decreased response to organonitrogen compound, in Liver (PMID 29458170)
- [Rotenone results in decreased response to organonitrogen compound] which results in decreased susceptibility to Diethylnitrosamine, in Liver (PMID 29458170)
- [Calcimycin co-treated with Rotenone] results in increased response to oxidative stress, in PC12 Cells (PMID 16115015)
- Glutathione inhibits the reaction [Rotenone results in increased response to oxidative stress], in PC12 Cells (PMID 18579341)
- Melatonin inhibits the reaction [[Calcimycin co-treated with Rotenone] results in increased response to oxidative stress], in PC12 Cells (PMID 16115015)
- Reserpine inhibits the reaction [Rotenone results in increased response to oxidative stress], in PC12 Cells (PMID 15659109)
- Reserpine promotes the reaction [Rotenone results in increased response to oxidative stress], in PC12 Cells (PMID 18579341)
- [Rotenone co-treated with Calcium] results in increased response to oxidative stress, in Brain, Mitochondria (PMID 16115015)
- [Rotenone co-treated with Selegiline co-treated with Reserpine] results in increased response to oxidative stress, in PC12 Cells (PMID 15659109)
- Rotenone inhibits the reaction [dibutyldichlorotin results in increased response to oxidative stress], in Thymus Gland, Mitochondria (PMID 11097871)
- Rotenone results in increased response to oxidative stress, in PC12 Cells (PMID 15659109, 18579341)
- Selegiline inhibits the reaction [Rotenone results in increased response to oxidative stress], in PC12 Cells (PMID 18579341)
- vanoxerine inhibits the reaction [Rotenone results in increased response to oxidative stress], in PC12 Cells (PMID 18579341)
- Biological Products inhibits the reaction [Rotenone results in decreased retina homeostasis], in Retina (PMID 31969611)
- lomerizine inhibits the reaction [Rotenone results in decreased retina homeostasis], in Retina (PMID 31969611)
- Memantine inhibits the reaction [Rotenone results in decreased retina homeostasis], in Retina (PMID 31969611)
- Rotenone results in decreased retina homeostasis, in Retina (PMID 31969611)
- carbidopa, levodopa drug combination inhibits the reaction [[Rotenone affects serotonin metabolic process] which results in decreased abundance of Serotonin], in Brain (PMID 34042043)
- Chloroquine inhibits the reaction [Venlafaxine Hydrochloride inhibits the reaction [[Rotenone affects serotonin metabolic process] which results in decreased abundance of Serotonin]], in Hippocampus (PMID 35104487)
- Curcumin inhibits the reaction [[Rotenone affects serotonin metabolic process] which results in decreased abundance of Serotonin], in Brain (PMID 34042043)
- Rotenone affects serotonin metabolic process, in Brain (PMID 34042043)
- Rotenone affects serotonin metabolic process, in Hippocampus (PMID 35104487)
- [Rotenone affects serotonin metabolic process] which results in decreased abundance of Serotonin, in Brain (PMID 34042043)
- [Rotenone affects serotonin metabolic process] which results in decreased abundance of Serotonin, in Hippocampus (PMID 35104487)
- Venlafaxine Hydrochloride inhibits the reaction [[Rotenone affects serotonin metabolic process] which results in decreased abundance of Serotonin], in Hippocampus (PMID 35104487)
- ZM 241385 inhibits the reaction [[Rotenone affects serotonin metabolic process] which results in decreased abundance of Serotonin], in Brain (PMID 34042043)
- carbidopa, levodopa drug combination inhibits the reaction [Rotenone results in decreased succinate dehydrogenase (ubiquinone) activity], in Brain (PMID 34042043)
- Curcumin inhibits the reaction [Rotenone results in decreased succinate dehydrogenase (ubiquinone) activity], in Brain (PMID 34042043)
- Rotenone results in decreased succinate dehydrogenase (ubiquinone) activity, in Brain (PMID 34042043)
- ZM 241385 inhibits the reaction [Rotenone results in decreased succinate dehydrogenase (ubiquinone) activity], in Brain (PMID 34042043)
- Rotenone affects superoxide anion generation, in Insulin-Secreting Cells, Cell Line, Tumor, Mitochondria (PMID 35544339)
- [Rotenone affects superoxide anion generation] which results in increased abundance of Superoxides, in Insulin-Secreting Cells, Cell Line, Tumor, Mitochondria (PMID 35544339)
- Agmatine inhibits the reaction [Rotenone results in decreased superoxide dismutase activity], in Mesencephalon (PMID 30001633)
- [Anacardic Acids co-treated with Rotenone] results in increased superoxide dismutase activity, in Corpus Striatum (PMID 29520721)
- Anacardic Acids inhibits the reaction [Rotenone results in decreased superoxide dismutase activity], in Substantia Nigra (PMID 29520721)
- Anacardic Acids inhibits the reaction [Rotenone results in decreased superoxide dismutase activity], in Cerebral Cortex (PMID 29520721)
- Apigenin inhibits the reaction [Rotenone results in decreased superoxide dismutase activity], in Corpus Striatum (PMID 28389404)
- asiaticoside inhibits the reaction [Rotenone results in decreased superoxide dismutase activity], in Corpus Striatum (PMID 28238857)
- carbidopa, levodopa drug combination inhibits the reaction [Rotenone results in decreased superoxide dismutase activity], in Brain (PMID 34042043)
- caryophyllene inhibits the reaction [Rotenone results in decreased superoxide dismutase activity], in Mesencephalon (PMID 27316720)
- Curcumin inhibits the reaction [Rotenone results in decreased superoxide dismutase activity], in Brain (PMID 34042043)
- GAPDH mutant form inhibits the reaction [Rotenone results in decreased superoxide dismutase activity], in Myocardium, Cell Line (PMID 25725130)
- montelukast inhibits the reaction [Rotenone results in decreased superoxide dismutase activity], in Corpus Striatum (PMID 30222980)
- Quercetin inhibits the reaction [Rotenone results in increased superoxide dismutase activity], in Brain (PMID 23357119)
- Roflumilast inhibits the reaction [Rotenone results in decreased superoxide dismutase activity], in Corpus Striatum (PMID 36706892)
- Rotenone results in decreased superoxide dismutase activity, in Heart, Cell Line (PMID 25725130)
- Rotenone results in decreased superoxide dismutase activity, in Corpus Striatum (PMID 28238857, 28389404, 30222980)
- Rotenone results in decreased superoxide dismutase activity, in Cerebellum (PMID 36965781)
- Rotenone results in decreased superoxide dismutase activity, in Brain (PMID 34042043)
- Rotenone results in decreased superoxide dismutase activity, in Substantia Nigra (PMID 29520721)
- Rotenone results in decreased superoxide dismutase activity, in Cerebral Cortex (PMID 29520721)
- Rotenone results in decreased superoxide dismutase activity, in Mesencephalon (PMID 27316720, 30001633)
- Rotenone results in decreased superoxide dismutase activity, in Prefrontal Cortex (PMID 36965781)
- Rotenone results in increased superoxide dismutase activity, in Brain (PMID 23357119)
- Rotenone results in increased superoxide dismutase activity, in Liver (PMID 35253580)
- taxifolin inhibits the reaction [Rotenone results in decreased superoxide dismutase activity], in Corpus Striatum (PMID 35187747)
- vinpocetine inhibits the reaction [Rotenone results in decreased superoxide dismutase activity], in Prefrontal Cortex (PMID 36965781)
- vinpocetine inhibits the reaction [Rotenone results in decreased superoxide dismutase activity], in Cerebellum (PMID 36965781)
- vinpocetine inhibits the reaction [Rotenone results in decreased superoxide dismutase activity], in Corpus Striatum (PMID 36965781)
- ZM 241385 inhibits the reaction [Rotenone results in decreased superoxide dismutase activity], in Brain (PMID 34042043)
- Chloroquine inhibits the reaction [Venlafaxine Hydrochloride inhibits the reaction [Rotenone affects swimming behavior]] (PMID 35104487)
- Rotenone affects swimming behavior (PMID 35104487)
- Venlafaxine Hydrochloride inhibits the reaction [Rotenone affects swimming behavior] (PMID 35104487)
- Quercetin inhibits the reaction [Rotenone results in decreased thioredoxin-disulfide reductase activity], in Brain (PMID 27252111)
- Rotenone results in decreased thioredoxin-disulfide reductase activity, in Brain (PMID 27252111)
- Rotenone results in decreased tricarboxylic acid cycle, in Liver, Hepatocytes, Cells, Cultured (PMID 31974165)
- [Rotenone results in decreased tricarboxylic acid cycle] which results in decreased chemical synthesis of Carbon Dioxide, in Liver, Hepatocytes, Cells, Cultured (PMID 31974165)
- Rotenone results in decreased triglyceride homeostasis, in Blood (PMID 28374803)
- [Rotenone results in decreased triglyceride homeostasis] which results in decreased abundance of Triglycerides, in Blood (PMID 28374803)
- Rotenone results in decreased urate metabolic process, in Blood (PMID 28374803)
- [Rotenone results in decreased urate metabolic process] which results in increased abundance of Urea, in Blood (PMID 28374803)
- [3-bromo-2-oxopropionic acid co-treated with Rotenone] results in decreased ventricular cardiac myofibril assembly, in Heart Ventricles, Myocardium, Myofibrils (PMID 31585160)
- Rotenone results in decreased ventricular cardiac myofibril assembly, in Heart Ventricles, Myocardium, Myofibrils (PMID 31585160)
